Pathway figure: P53 signaling pathway (hsa04115) is extended in the weighted network
Paper: A network-based pathway-extending approach using DNA methylation and gene expression data to identify altered pathways. Jie Li, et al. Sci Rep. 2019;9:11853. PMC6694157, F5
Possible Homo sapiens genes, matched automatically to the figure's text: INHA, HYI, EI24, PFKFB4, AGTPBP1, BNC1, CRYAA, SETMAR, SIAH1, SIPA1, TLK1, BAX, CYCS, BID, CINP, MIDN, USP40, PAM, BCL2, DEDD, ATR, SFN, UHRF2, GADD45B, PPBP, CD160, DAPK3, FAIM, IYD, ST14, RBX1, MDM2, ANKRD12, RHOBTB3, TP73, CTSG, TP63, POLH, KNG1, MZF1, RNF38, PPM1D, AK3, MADD, ASPM, IGFALS, AIG1, TBCC, FUNDC2, ZNF174, IRF6, AGBL2, RPRM, RAB36, ORM1, POLR3GL, SERPINE1, HLA-DMB, TMEM79, CD82, PTEN, ATM, PTS, CCNI, CND, SLC12A8, KLKB1, RHOBTB2, SLC25A24, TMEM9, HLA-DOB
Possible Mus musculus genes, matched automatically to the figure's text: Inha, Hyi, Ei24, Pfkfb4, Agtpbp1, Bnc1, Cryaa, Setmar, Sipa1, Tlk1, Bax, Cycs, Bid, Cinp, Midn, Usp40, Pam, Bcl2, Dedd, Atr, Sfn, Uhrf2, Es2, Gadd45b, Ppbp, Cd160, Dapk3, Faim, fa, Iyd, St14, Rbx1, Mdm2, Ankrd12, Rhobtb3, Ctsg, Polh, Cdkn2c, Kng1, Gf1, Mzf1, Rnf38, Ppm1d, Ak3, Madd, Aspm, Igfals, Aig1, Tbcc, Fundc2, Irf6, Agbl2, Igfbp5, Rprm, Rab36, Orm1, Polr3gl, Serpine1, Tmem79, Cd82, Pten, Atm, Pts, Dob2, Ccni, Slc12a8, Klkb1, Rhobtb2, Slc25a24, Tmem9

Caption: The p53 signaling pathway (hsa04115) is extended in the weighted network. Red nodes denote genes in original pathway and blue nodes denote the extended genes that are most associated with the corresponding pathway.
